Glycogen metabolism in Mus musculus (Mouse)

Class: Glycan biosynthesis

Member: Phosphorylase b kinase regulatory subunit alpha, skeletal muscle isoform, gene Phka1, UniProt P18826
  Regulation: By phosphorylation of various serine residues and by calcium.
  Location: Cell membrane; Lipid-anchor; Cytoplasmic side
  Function: Phosphorylase b kinase catalyzes the phosphorylation of serine in certain substrates, including troponin I. The alpha chain may bind calmodulin.
Member: Phosphorylase b kinase regulatory subunit alpha, liver isoform, gene Phka2, UniProt Q8BWJ3
  Regulation: By phosphorylation of various serine residues and by calcium.
  Location: Cell membrane; Lipid-anchor; Cytoplasmic side
  Function: Phosphorylase b kinase catalyzes the phosphorylation of serine in certain substrates, including troponin I. The alpha chain may bind calmodulin.
Member: Phosphorylase b kinase regulatory subunit beta, gene Phkb, UniProt Q7TSH2
  Regulation: By phosphorylation of various serine residues.
  Location: Cell membrane; Lipid-anchor; Cytoplasmic side
  Function: Phosphorylase b kinase catalyzes the phosphorylation of serine in certain substrates, including troponin I. The beta chain acts as a regulatory unit and modulates the activity of the holoenzyme in response to phosphorylation (By similarity).
